DUSP12 (dual specificity phosphatase 12)
Homo sapiens, PhosphoSitePlus regulatory sites

Protein type: EC 3.1.3.16; EC 3.1.3.48; Motility/polarity/chemotaxis; PHOSPHATASE; Protein phosphatase, dual-specificity
UniProt: Q9UNI6

Modified sites with a known effect (2):
- Y179 phosphorylation: VDTSSAIyKQYRLQK | function: intracellular localization | PMID 36370849
- S335 phosphorylation: KILPVLGsQTGKI__ | function: intracellular localization | process: cell cycle regulation | PMID 21521943
